References for The Lactococcin 972 (Lactococcin 972) Family (TC 1.C.37)

Klaenhammer, T.R. (1993). Genetics of bacteriocins produced by lactic acid and bacteria. FEMS Microbiol. Rev. 12: 39-85.
Martínez, B., M. Fernández, J.E. Suárez, A. Rodríguez (1999). Synthesis of lactococcin 972, a bacteriocin produced by Lactococcus lactis IPLA 972, depends on the expression of a plasmid-encoded bicistronic operon. Microbiology 145: 3155-3161.
Venema, K., G. Venema and J. Kok (1995) Lactococcal bacteriocins: mode of action and immunity. Trends Microbiol. 3: 299-304.